CMP-N-glycoloylneuraminate biosynthesis (MetaCyc pathway; reactions matched in BKMS-react)

1. CMP-N-acetylneuraminate + 2 ferrocytochrome b5 + O2 + 2 H+ = CMP-N-glycoloylneuraminate + 2 ferricytochrome b5 + H2O
   enzyme: CMP-N-acetylneuraminate monooxygenase (EC 1.14.18.2) [Mus musculus Cmah]
   note: natural substrates
   ids: KEGG R01115; MetaCyc 1.14.18.2-RXN; SABIO-RK 8668; BRENDA BR47610
Gene names in square brackets are Swiss-Prot proteins with that EC number.